Left side:
- nicotinate beta-D-ribonucleotide [nicotinate D-ribonucleotide(2−)]: CHEBI:57502; formula C11H12NO9P, charge -2; SMILES O=C([O-])c1ccc[n+]([C@@H]2O[C@H](COP(=O)([O-])[O-])[C@@H](O)[C@H]2O)c1
- H2O [water]: CHEBI:15377; formula H2O, charge 0; SMILES O
Right side:
- beta-D-ribosylnicotinate [D-ribosylnicotinate]: CHEBI:58527; formula C11H13NO6, charge 0; SMILES O=C([O-])c1ccc[n+]([C@@H]2O[C@H](CO)[C@@H](O)[C@H]2O)c1
- phosphate [hydrogenphosphate]: CHEBI:43474; formula HO4P, charge -2; SMILES O=P([O-])([O-])O
Reaction SMILES (left to right): O=C([O-])C1=CC=C[N+]([C@@H]2O[C@H](COP(=O)([O-])[O-])[C@@H](O)[C@H]2O)=C1.[H]O[H]>>O=C([O-])C1=C[N+]([C@@H]2O[C@H](CO)[C@@H](O)[C@H]2O)=CC=C1.O=P([O-])([O-])O
Status: approved, chemically balanced.

These participants make up RHEA:30935: nicotinate beta-D-ribonucleotide + H2O = beta-D-ribosylnicotinate + phosphate
Cross-references: KEGG R03346
